OR13C2 (olfactory receptor, family 13, subfamily C, member 2)
Signalling relations curated in SPIKE. Organism: Homo sapiens.

Member of: Olfactory receptors-F13 (family)